Automatic matches of the figure's words to Homo sapiens gene names (unchecked): SNORA24, FTO, PVT1, NOP2, SNORA56, GCLC, SNORD12C, SNORD78, SAMD9L, ZFAS1, NOP58, METTL14, XIST, ZEB1, YTHDC1, DKC1, PUS7, MT-TA, SNORD88C, METTL1, WDR4, NSUN2, CFL1, YTHDC2

Caption: Chemically modified ncRNAs in diseases. (A) PUS7 facilitates the Nm modification of tRNA, which in turn regulates the TYK2-STAT1 signaling pathway in glioblastoma stem cell (GSC). (B) SNORD24 mediates the Ψ modification of 18S rRNA, affecting the structural functionality of ribosomes. FTO is responsible for the demethylation of m6A in circGPR137B, thereby inhibiting cell proliferation, while NOP2 mediates the m5C modification of PVT1, which promotes cell proliferation in hepatocellular carcinoma (HCC). (C) SNORA56 mediates the Ψ modification of 28S rRNA, thereby regulating the translation of the catalytic subunit of glutamate cysteine ligase (GCLC) and promoting cell proliferation. ZFAS1 recruits SNORD12C and SNORD78 through synergistic recruitment with NOP58, leading to the elevation of the Nm modification of rRNA and the promotion of cell proliferation. METTL14 downregulates m6A modification of lncRNA XIST, thereby facilitating cell proliferation, while METTL3 mediates m6A modification of lncRNA RP11 and circ1662, both of which enhance cell migration. Furthermore, YTHDC1 mediates m6A modification of circNSUN2, promoting liver metastasis of colorectal cancer (CRC). (D) snoRNA and DKC1 mediate the Ψ modification of rRNA, which affects ribosomal function in breast cancer (BC). (E) SNORD88C and SCD1 mediate the Nm modification of 28S rRNA, promoting cell proliferation in non-small cell lung cancer (NSCLC). METTL3 also mediates m6A modification of LCAT3, contributing cell proliferation, while METTL1 and the WD repeat domain 4 protein (WDR4) mediate m7G modification of tRNA, which promotes cell proliferation in lung adenocarcinoma (LUAD). Conversely, METTL1 mediates m7G modification of let-7e, inhibiting cell migration in lung cancer (LC). (F) METTL3 mediates m6A modification of miR-25-3p, promoting cell migration. The complex CFL1/METTL3/YTHDC2/MLL1 mediates m6A modification of super-enhancer RNA (seRNA), which promotes oncogene transcription in pancreatic ductal adenocarcinoma (PDAC). (G) NSUN2 mediates m5C modification of NR_033928, promoting cell growth in gastric cancer (GC). (h) METTL3 mediates m5C modification of circE7, inhibiting cell growth in cervical cancer (CC). (I) NSUN2 mediates m5C modification of NMR, promoting cell migration in esophageal squamous cell carcinoma (ESCC). (J) METTL3 mediates m6A modification of circRIMS2, which is implicated in synaptic and memory impairments associated with Alzheimer’s disease (AD). (K) PUS7 mediates the Ψ modification of tRFs to inhibit the synthesis of aberrant proteins, thereby improving hematopoietic function and protecting against leukemic progression
Paper: Chemically modified non-coding RNAs in cancer. Lulu Yang, et al. Expert Rev Mol Med. 2025;27(NA). PMC12234022, F3
Pathway figure: Chemically modified ncRNAs in diseases
